AMP biosynthesis via salvage pathway in Clavibacter michiganensis subsp. michiganensis (strain NCPPB 382)

Class: Purine metabolism

Sub-pathway: AMP from ADP
Step 1 of 1: Adenylate kinase, gene adk (CMM_2597), UniProt A5CU93, EC 2.7.4.3
  AMP + ATP = 2 ADP [RHEA:12973]
  Location: Cytoplasm
  Function: Catalyzes the reversible transfer of the terminal phosphate group between ATP and AMP. Plays an important role in cellular energy homeostasis and in adenine nucleotide metabolism.
  Evidence for the pathway: by sequence model

Sub-pathway: AMP from adenine
Step 1 of 1: Adenine phosphoribosyltransferase, gene apt (CMM_2055), UniProt A5CSP7, EC 2.4.2.7
  AMP + diphosphate = 5-phospho-alpha-D-ribose 1-diphosphate + adenine [RHEA:16609]
  Location: Cytoplasm
  Function: Catalyzes a salvage reaction resulting in the formation of AMP, that is energically less costly than de novo synthesis.
  Evidence for the pathway: by sequence model
